Automatic matches of the figure's words to Homo sapiens gene names (unchecked): TLR4, APC, MYD88

Caption: TLR4 triggering of CD4+ T cells activates NF-κB and MAPK pathways. However, the induction of MKP1 and MKP3 occurs mainly via the TRIF pathway. The high levels of MKP-1 and MKP-3 restrain a subsequent TCR-dependent activation of p38 and ERK, respectively. This activation of phosphatases in CD4+ T cells by TLR4 restrains subsequent TCR-induced phosphorylation events and, hence, modulates CD4+ T cell responses and their inflammatory phenotypes. AP-1, activator protein 1; MKK, MAPK kinase.
Paper: TLR4 signaling in effector CD4+ T cells regulates TCR activation and experimental colitis in mice             . José M. González-Navajas, et al. J Clin Invest. 2010 Feb 1;120(2):570-581. PMC2810084, F7
Pathway figure: TLR4 signaling in effector CD4+ T cells regulates TCR activation and experimental colitis in mice
